# Podxl-Nherf2-Ezr complex

Organism: Rattus norvegicus
Source: CORUM
Cell line: glomerular lysates
Purification: anti bait coimmunoprecipitation
Reference: PMID 11457882

The results indicate that PC (Podocalyxin, Podxl), NHERF2, and ezrin associate in a multimeric complex along the apical PM (plasma membrane) of GEC (glomerular epithelium cells).

Subunits (3):
- Ezr (ezrin): Ezrin
- Nherf2 (NHERF family PDZ scaffold protein 2): Na(+)/H(+) exchange regulatory cofactor NHE-RF2
- Podxl (podocalyxin-like): Podocalyxin

Synonyms: Podocalyxin-Nherf2-ezrin complex
Functions: actin cytoskeleton reorganization; podocyte foot; glomerular filtration
Disease: Treatments that affect foot process organization of GECs (glomerular epithelium cells) disrupt the PC/NHERF2/ezrin/actin cytoskeleton association.
